Text mining of the figure suggests these Homo sapiens genes: AR, KIT, VIT, BRAF, CDK4, BAD, PTEN, MDM2, MITF

Caption: The pathway enrichment results: (A) hsa05200 (pathway in cancer); (B) hsa05218 (melanoma).
Paper: Gene Expression Profiling Analysis of Castration-Resistant Prostate Cancer. Xuelei Wang, et al. Med Sci Monit. 2015;21:205-212. PMC4306671, Figure 3
Pathway figure: Pathway enrichment results: (A) hsa05200 (pathway in cancer); (B) hsa05218 (melanoma)
